Viral life cycle
Functional Profile of Human Cytomegalovirus Genes and Their Associated Diseases: A Review. Lele Ye, et al. Front Microbiol. 2020;11:2104. PMC7498621, F1

Viral life cycle. Capsid-related proteins transport capsids along the microtubules to the nuclear pores. Capsids remain in the cytoplasm and release DNA into the nucleus. pp71 can be independently transported into the nucleus, where it combines with Daxx to cause its degradation, resulting in the derepression of viral immediate early (IE) genes and the activation of early (E) genes after transcription and translation. The viral early proteins induce viral genome replication. Following late gene transcription and translation, the viral structural proteins are synthesized and are assembled with the replicated genome to form a new naked virus, which passes through the nuclear membrane via an envelopment-de-envelopment pathway. The naked virus migrates to an assembly site on a Golgi-derived vesicle, where it obtains the final envelope with viral glycoproteins. Finally, virions are released by budding.
